5-Hydroxykynurenamine
KEGG compound C05638

Properties
  Formula: C9H12N2O2
  Exact mass: 180.0899
  Mol weight: 180.20

Reactions
  5-Hydroxykynurenamine + H2O + Oxygen <=> 4,6-Dihydroxyquinoline + Ammonia + Hydrogen peroxide + H2O (R04908, EC 1.4.3.4)
  5-Hydroxykynurenamine + CO2 <=> 5-Hydroxykynurenine (R04909, EC 4.1.1.28)

Pathways
  Tryptophan metabolism (map00380)
  Metabolic pathways (map01100)

Cross-references
  PubChem: 7949
  ChEBI: 28715
  NIKKAJI: J2.367.443B
